Transport, Outer Membrane Porin in Escherichia coli BL21(DE3) (part 2 of 2)
Subsystem of iECD_1391, a genome-scale metabolic model of Escherichia coli BL21(DE3). It holds 271 reactions and 7 genes.

135. D-glycerate transport via diffusion (extracellular to periplasm)
   (R)-Glycerate [extracellular space] ⇌ (R)-Glycerate [periplasm]
   Genes: phoE [ECD_00238] or ompF [ECD_00933] or ompN [ECD_01348] or ompC [ECD_02142]

136. Glycolate transport via diffusion (extracellular to periplasm)
   Glycolate [extracellular space] ⇌ Glycolate [periplasm]
   Genes: phoE [ECD_00238] or ompF [ECD_00933] or ompN [ECD_01348] or ompC [ECD_02142]

137. Glycerol transport via diffusion (extracellular to periplasm)
   Glycerol [extracellular space] ⇌ Glycerol [periplasm]
   Genes: phoE [ECD_00238] or ompF [ECD_00933] or ompN [ECD_01348] or ompC [ECD_02142]

138. Guanosine transport via diffusion (extracellular to periplasm)
   Guanosine [extracellular space] ⇌ Guanosine [periplasm]
   Genes: phoE [ECD_00238] or ompF [ECD_00933] or ompN [ECD_01348] or ompC [ECD_02142]

139. Glutathione (ox) transport via diffusion (extracellular to periplasm)
   Oxidized glutathione [extracellular space] ⇌ Oxidized glutathione [periplasm]
   Genes: phoE [ECD_00238] or ompF [ECD_00933] or ompN [ECD_01348] or ompC [ECD_02142]

140. Glutathione transport via diffusion (extracellular to periplasm)
   Reduced glutathione [extracellular space] ⇌ Reduced glutathione [periplasm]
   Genes: phoE [ECD_00238] or ompF [ECD_00933] or ompN [ECD_01348] or ompC [ECD_02142]

141. Glycine transport via diffusion (extracellular to periplasm)
   Glycine [extracellular space] ⇌ Glycine [periplasm]
   Genes: phoE [ECD_00238] or ompF [ECD_00933] or ompN [ECD_01348] or ompC [ECD_02142]

142. GMP transport via diffusion (extracellular to periplasm)
   GMP [extracellular space] ⇌ GMP [periplasm]
   Genes: ompN [ECD_01348] or ompC [ECD_02142] or phoE [ECD_00238] or ompF [ECD_00933]

143. GTP transport via diffusion (extracellular to periplasm)
   GTP [extracellular space] ⇌ GTP [periplasm]
   Genes: phoE [ECD_00238] or ompF [ECD_00933] or ompN [ECD_01348] or ompC [ECD_02142]

144. Hydrogen peroxide transport via diffusion (external)
   Hydrogen peroxide [extracellular space] ⇌ Hydrogen peroxide [periplasm]
   Genes: phoE [ECD_00238] or ompF [ECD_00933] or ompN [ECD_01348] or ompC [ECD_02142]

145. H2O transport via diffusion (extracellular to periplasm)
   H2O [extracellular space] ⇌ H2O [periplasm]
   Genes: ompA [ECD_00961] or yshA [ECD_03760] or ompC [ECD_02142] or phoE [ECD_00238] or ompG [ECD_01296] or ompN [ECD_01348] or ompF [ECD_00933] (can also be spontaneous)

146. H2s transport via diffusion (extracellular to periplasm)
   Hydrogen sulfide [extracellular space] ⇌ Hydrogen sulfide [periplasm]
   Genes: phoE [ECD_00238] or ompF [ECD_00933] or ompN [ECD_01348] or ompC [ECD_02142]

147. Hydrogen transport via diffusion (extracellular to periplasm)
   Hydrogen [extracellular space] ⇌ Hydrogen [periplasm]
   Genes: phoE [ECD_00238] or ompF [ECD_00933] or ompN [ECD_01348] or ompC [ECD_02142]

148. 3-hydroxycinnamic acid transport via diffusion (extracellular to periplasm)
   3-hydroxycinnamic acid [extracellular space] ⇌ 3-hydroxycinnamic acid [periplasm]
   Genes: phoE [ECD_00238] or ompF [ECD_00933] or ompN [ECD_01348] or ompC [ECD_02142]

149. Mercury (Hg+2) transport via diffusion (extracellular to periplasm)
   Mercury charged 2 [extracellular space] ⇌ Mercury charged 2 [periplasm]
   Genes: phoE [ECD_00238] or ompF [ECD_00933] or ompN [ECD_01348] or ompC [ECD_02142]

150. L-histidine transport via diffusion (extracellular to periplasm)
   L-Histidine [extracellular space] ⇌ L-Histidine [periplasm]
   Genes: phoE [ECD_00238] or ompF [ECD_00933] or ompN [ECD_01348] or ompC [ECD_02142]

151. L-homoserine transport via diffusion (extracellular to periplasm)
   L-Homoserine [extracellular space] ⇌ L-Homoserine [periplasm]
   Genes: phoE [ECD_00238] or ompF [ECD_00933] or ompN [ECD_01348] or ompC [ECD_02142]

152. L-idonate transport via diffusion (extracellular to periplasm)
   L-Idonate [extracellular space] ⇌ L-Idonate [periplasm]
   Genes: phoE [ECD_00238] or ompF [ECD_00933] or ompN [ECD_01348] or ompC [ECD_02142]

153. 3-(3-hydroxyphenyl)propionate transport via diffusion (extracellular to periplasm)
   3-(3-hydroxy-phenyl)propionate [extracellular space] ⇌ 3-(3-hydroxy-phenyl)propionate [periplasm]
   Genes: ompF [ECD_00933] or ompN [ECD_01348] or ompC [ECD_02142] or phoE [ECD_00238]

154. L-isoleucine transport via diffusion (extracellular to periplasm)
   L-Isoleucine [extracellular space] ⇌ L-Isoleucine [periplasm]
   Genes: phoE [ECD_00238] or ompF [ECD_00933] or ompN [ECD_01348] or ompC [ECD_02142]

155. IMP transport via diffusion (extracellular to periplasm)
   IMP [extracellular space] ⇌ IMP [periplasm]
   Genes: phoE [ECD_00238] or ompF [ECD_00933] or ompN [ECD_01348] or ompC [ECD_02142]

156. Indole transport via diffusion (extracellular to periplasm)
   Indole [extracellular space] ⇌ Indole [periplasm]
   Genes: phoE [ECD_00238] or ompF [ECD_00933] or ompN [ECD_01348] or ompC [ECD_02142]

157. Hexanoate transport via diffusion (extracellular to periplasm)
   Hexanoate (n-C6:0) [extracellular space] ⇌ Hexanoate (n-C6:0) [periplasm]
   Genes: ompC [ECD_02142] or phoE [ECD_00238] or ompF [ECD_00933] or ompN [ECD_01348]

158. Inositol transport via diffusion (extracellular to periplasm)
   Myo-Inositol [extracellular space] ⇌ Myo-Inositol [periplasm]
   Genes: phoE [ECD_00238] or ompF [ECD_00933] or ompN [ECD_01348] or ompC [ECD_02142]

159. Hypoxanthine transport via diffusion (extracellular to periplasm)
   Hypoxanthine [extracellular space] ⇌ Hypoxanthine [periplasm]
   Genes: phoE [ECD_00238] or ompF [ECD_00933] or ompN [ECD_01348] or ompC [ECD_02142]

160. Proton transport via diffusion (extracellular to periplasm)
   H+ [extracellular space] ⇌ H+ [periplasm]
   Genes: ompF [ECD_00933] or ompN [ECD_01348] or ompC [ECD_02142] or phoE [ECD_00238]

161. Isethionate transport via diffusion (extracellular to periplasm)
   Isethionic acid [extracellular space] ⇌ Isethionic acid [periplasm]
   Genes: phoE [ECD_00238] or ompF [ECD_00933] or ompN [ECD_01348] or ompC [ECD_02142]

162. L-lactate transport via diffusion (extracellular to periplasm)
   L-Lactate [extracellular space] ⇌ L-Lactate [periplasm]
   Genes: ompF [ECD_00933] or ompN [ECD_01348] or ompC [ECD_02142] or phoE [ECD_00238]

163. L-alanyl-D-glutamate transport via diffusion (extracellular to periplasm)
   L-alanine-D-glutamate [extracellular space] ⇌ L-alanine-D-glutamate [periplasm]
   Genes: ompC [ECD_02142] or ompN [ECD_01348] or phoE [ECD_00238] or ompF [ECD_00933]

164. Potassium transport via diffusion (extracellular to periplasm)
   Potassium [extracellular space] ⇌ Potassium [periplasm]
   Genes: phoE [ECD_00238] or ompF [ECD_00933] or ompN [ECD_01348] or ompC [ECD_02142]

165. L-alanyl-L-glutamate transport via diffusion (extracellular to periplasm)
   L-alanine-L-glutamate [extracellular space] ⇌ L-alanine-L-glutamate [periplasm]
   Genes: ompC [ECD_02142] or ompN [ECD_01348] or phoE [ECD_00238] or ompF [ECD_00933]

166. Lactose transport via diffusion (extracellular to periplasm)
   Lactose [extracellular space] ⇌ Lactose [periplasm]
   Genes: phoE [ECD_00238] or ompF [ECD_00933] or ompN [ECD_01348] or ompC [ECD_02142]

167. L-leucine transport via diffusion (extracellular to periplasm)
   L-Leucine [extracellular space] ⇌ L-Leucine [periplasm]
   Genes: phoE [ECD_00238] or ompF [ECD_00933] or ompN [ECD_01348] or ompC [ECD_02142]

168. Lipoate transport via diffusion (extracellular to periplasm)
   Lipoate [extracellular space] ⇌ Lipoate [periplasm]
   Genes: ompN [ECD_01348] or ompC [ECD_02142] or ompF [ECD_00933] or phoE [ECD_00238]

169. L-lysine transport via diffusion (extracellular to periplasm)
   L-Lysine [extracellular space] ⇌ L-Lysine [periplasm]
   Genes: phoE [ECD_00238] or ompF [ECD_00933] or ompN [ECD_01348] or ompC [ECD_02142]

170. D-methionine transport via diffusion (extracellular to periplasm)
   D-Methionine [extracellular space] ⇌ D-Methionine [periplasm]
   Genes: phoE [ECD_00238] or ompF [ECD_00933] or ompN [ECD_01348] or ompC [ECD_02142]

171. L-Lyxose transport via diffusion (extracellular to periplasm)
   L-Lyxose [extracellular space] ⇌ L-Lyxose [periplasm]
   Genes: phoE [ECD_00238] or ompF [ECD_00933] or ompN [ECD_01348] or ompC [ECD_02142]

172. D-Malate transport via diffusion (extracellular to periplasm)
   D-Malate [extracellular space] ⇌ D-Malate [periplasm]
   Genes: ompC [ECD_02142] or ompN [ECD_01348] or phoE [ECD_00238] or ompF [ECD_00933]

173. Malate transport via diffusion (extracellular to periplasm)
   L-Malate [extracellular space] ⇌ L-Malate [periplasm]
   Genes: phoE [ECD_00238] or ompF [ECD_00933] or ompN [ECD_01348] or ompC [ECD_02142]

174. Mannose 6-phosphate transport via diffusion (extracellular to periplasm)
   D-Mannose 6-phosphate [extracellular space] ⇌ D-Mannose 6-phosphate [periplasm]
   Genes: phoE [ECD_00238] or ompF [ECD_00933] or ompN [ECD_01348] or ompC [ECD_02142]

175. 2-O-alpha-mannosyl-D-glycerate transport via diffusion (extracellular to periplasm)
   2(alpha-D-Mannosyl)-D-glycerate [extracellular space] ⇌ 2(alpha-D-Mannosyl)-D-glycerate [periplasm]
   Genes: phoE [ECD_00238] or ompF [ECD_00933] or ompN [ECD_01348] or ompC [ECD_02142]

176. D-mannose transport via diffusion (extracellular to periplasm)
   D-Mannose [extracellular space] ⇌ D-Mannose [periplasm]
   Genes: phoE [ECD_00238] or ompF [ECD_00933] or ompN [ECD_01348] or ompC [ECD_02142]

177. Molybdate transport via diffusion (extracellular to periplasm)
   Molybdate [extracellular space] ⇌ Molybdate [periplasm]
   Genes: phoE [ECD_00238] or ompF [ECD_00933] or ompN [ECD_01348] or ompC [ECD_02142]

178. Methanesulfonate transport via diffusion (extracellular to periplasm)
   Methanesulfonate [extracellular space] ⇌ Methanesulfonate [periplasm]
   Genes: phoE [ECD_00238] or ompF [ECD_00933] or ompN [ECD_01348] or ompC [ECD_02142]

179. L-methionine S-oxide diffusion (extracellular)
   L-Methionine Sulfoxide [extracellular space] ⇌ L-Methionine Sulfoxide [periplasm]
   Genes: phoE [ECD_00238] or ompF [ECD_00933] or ompN [ECD_01348] or ompC [ECD_02142]

180. Nitrious oxide transport via diffusion (extracellular to periplasm)
   Nitrous oxide [extracellular space] ⇌ Nitrous oxide [periplasm]
   Genes: phoE [ECD_00238] or ompF [ECD_00933] or ompN [ECD_01348] or ompC [ECD_02142]

181. Melibiose transport via diffusion (extracellular to periplasm)
   Melibiose [extracellular space] ⇌ Melibiose [periplasm]
   Genes: phoE [ECD_00238] or ompF [ECD_00933] or ompN [ECD_01348] or ompC [ECD_02142]

182. Nicotinic acid transport via diffusion (extracellular to periplasm)
   Nicotinate [extracellular space] ⇌ Nicotinate [periplasm]
   Genes: phoE [ECD_00238] or ompF [ECD_00933] or ompN [ECD_01348] or ompC [ECD_02142]

183. Methanol transport via diffusion (extracellular to periplasm)
   Methanol [extracellular space] ⇌ Methanol [periplasm]
   Genes: ompN [ECD_01348] or ompF [ECD_00933] or ompC [ECD_02142] or phoE [ECD_00238]

184. L-methionine R-oxide diffusion (extracellular)
   L-methionine-R-sulfoxide [extracellular space] ⇌ L-methionine-R-sulfoxide [periplasm]
   Genes: phoE [ECD_00238] or ompF [ECD_00933] or ompN [ECD_01348] or ompC [ECD_02142]

185. Ammonia transport via diffusion (extracellular to periplasm)
   Ammonium [extracellular space] ⇌ Ammonium [periplasm]
   Genes: phoE [ECD_00238] or ompF [ECD_00933] or ompN [ECD_01348] or ompC [ECD_02142]

186. Sodium transport via diffusion (extracellular to periplasm)
   Sodium [extracellular space] ⇌ Sodium [periplasm]
   Genes: phoE [ECD_00238] or ompF [ECD_00933] or ompN [ECD_01348] or ompC [ECD_02142]

187. Nickel transport via diffusion (extracellular to periplasm)
   Nickel [extracellular space] ⇌ Nickel [periplasm]
   Genes: phoE [ECD_00238] or ompF [ECD_00933] or ompN [ECD_01348] or ompC [ECD_02142]

188. NMN transport via diffusion (extracellular to periplasm)
   NMN [extracellular space] ⇌ NMN [periplasm]
   Genes: phoE [ECD_00238] or ompF [ECD_00933] or ompN [ECD_01348] or ompC [ECD_02142]

189. L-methionine transport via diffusion (extracellular to periplasm)
   L-Methionine [extracellular space] ⇌ L-Methionine [periplasm]
   Genes: phoE [ECD_00238] or ompF [ECD_00933] or ompN [ECD_01348] or ompC [ECD_02142]

190. Nitrite transport via diffusion (extracellular to periplasm)
   Nitrite [extracellular space] ⇌ Nitrite [periplasm]
   Genes: phoE [ECD_00238] or ompF [ECD_00933] or ompN [ECD_01348] or ompC [ECD_02142]

191. Nitrate transport via diffusion (extracellular to periplasm)
   Nitrate [extracellular space] ⇌ Nitrate [periplasm]
   Genes: ompN [ECD_01348] or phoE [ECD_00238] or ompF [ECD_00933] or ompC [ECD_02142]

192. Nitric oxide transport via diffusion (extracellular to periplasm)
   Nitric oxide [extracellular space] ⇌ Nitric oxide [periplasm]
   Genes: phoE [ECD_00238] or ompF [ECD_00933] or ompN [ECD_01348] or ompC [ECD_02142]

193. Magnesium (Mg+2) transport via diffusion (extracellular to periplasm)
   Magnesium [extracellular space] ⇌ Magnesium [periplasm]
   Genes: phoE [ECD_00238] or ompF [ECD_00933] or ompN [ECD_01348] or ompC [ECD_02142]

194. Superoxide anion transport via diffusion (extracellular to periplasm)
   Superoxide anion [extracellular space] ⇌ Superoxide anion [periplasm]
   Genes: ompN [ECD_01348] or ompC [ECD_02142] or phoE [ECD_00238] or ompF [ECD_00933]

195. Oxygen transport via diffusion (extracellular to periplasm)
   O2 [extracellular space] ⇌ O2 [periplasm]
   Genes: phoE [ECD_00238] or ompF [ECD_00933] or ompN [ECD_01348] or ompC [ECD_02142]

196. Octanoate transport via diffusion (extracellular to periplasm)
   Octanoate (n-C8:0) [extracellular space] ⇌ Octanoate (n-C8:0) [periplasm]
   Genes: phoE [ECD_00238] or ompF [ECD_00933] or ompN [ECD_01348] or ompC [ECD_02142]

197. Ornithine transport via diffusion (extracellular to periplasm)
   Ornithine [extracellular space] ⇌ Ornithine [periplasm]
   Genes: phoE [ECD_00238] or ompF [ECD_00933] or ompN [ECD_01348] or ompC [ECD_02142]

198. Orotate transport via diffusion (extracellular to periplasm)
   Orotate [extracellular space] ⇌ Orotate [periplasm]
   Genes: ompC [ECD_02142] or ompN [ECD_01348] or ompF [ECD_00933] or phoE [ECD_00238]

199. Minocycline transport via diffusion (extracellular to periplasm)
   Minocycline [extracellular space] ⇌ Minocycline [periplasm]
   Genes: ompN [ECD_01348] or ompC [ECD_02142] or ompF [ECD_00933] or phoE [ECD_00238]

200. Phenethylacetaldehyde transport via diffusion (extracellular to periplasm)
   Phenylacetaldehyde [extracellular space] ⇌ Phenylacetaldehyde [periplasm]
   Genes: phoE [ECD_00238] or ompF [ECD_00933] or ompN [ECD_01348] or ompC [ECD_02142]

201. Phenethylamine transport via diffusion (extracellular to periplasm)
   Phenethylamine [extracellular space] ⇌ Phenethylamine [periplasm]
   Genes: phoE [ECD_00238] or ompF [ECD_00933] or ompN [ECD_01348] or ompC [ECD_02142]

202. L-phenylalanine transport via diffusion (extracellular to periplasm)
   L-Phenylalanine [extracellular space] ⇌ L-Phenylalanine [periplasm]
   Genes: phoE [ECD_00238] or ompF [ECD_00933] or ompN [ECD_01348] or ompC [ECD_02142]

203. Phosphate transport via diffusion (extracellular to periplasm)
   Phosphate [extracellular space] ⇌ Phosphate [periplasm]
   Genes: phoE [ECD_00238] or ompF [ECD_00933] or ompN [ECD_01348] or ompC [ECD_02142]

204. 3-phenylpropionate transport via diffusion (extracellular to periplasm)
   Phenylpropanoate [extracellular space] ⇌ Phenylpropanoate [periplasm]
   Genes: phoE [ECD_00238] or ompF [ECD_00933] or ompN [ECD_01348] or ompC [ECD_02142]

205. Phosphonate transport via diffusion (extracellular to periplasm)
   Phosphonate [extracellular space] ⇌ Phosphonate [periplasm]
   Genes: phoE [ECD_00238] or ompF [ECD_00933] or ompN [ECD_01348] or ompC [ECD_02142]

206. L-Prolinylglycine transport via diffusion (extracellular to periplasm)
   L-Prolinylglycine [extracellular space] ⇌ L-Prolinylglycine [periplasm]
   Genes: phoE [ECD_00238] or ompF [ECD_00933] or ompN [ECD_01348] or ompC [ECD_02142]

207. Pantothenate transport via diffusion (extracellular to periplasm)
   (R)-Pantothenate [extracellular space] ⇌ (R)-Pantothenate [periplasm]
   Genes: phoE [ECD_00238] or ompF [ECD_00933] or ompN [ECD_01348] or ompC [ECD_02142]

208. L-proline transport via diffusion (extracellular to periplasm)
   L-Proline [extracellular space] ⇌ L-Proline [periplasm]
   Genes: ompN [ECD_01348] or ompC [ECD_02142] or phoE [ECD_00238] or ompF [ECD_00933]

209. Psicoselysine transporter via diffusion (extracellular)
   Psicoselysine [extracellular space] ⇌ Psicoselysine [periplasm]
   Genes: ompC [ECD_02142] or ompN [ECD_01348] or phoE [ECD_00238] or ompF [ECD_00933]

210. Propanal transport via diffusion (extracellular to periplasm)
   Propanal [extracellular space] ⇌ Propanal [periplasm]
   Genes: phoE [ECD_00238] or ompF [ECD_00933] or ompN [ECD_01348] or ompC [ECD_02142]

211. Propionate transport via diffusion
   Propionate (n-C3:0) [extracellular space] ⇌ Propionate (n-C3:0) [periplasm]
   Genes: ompN [ECD_01348] or ompF [ECD_00933] or ompC [ECD_02142] or phoE [ECD_00238]

212. Phospho-L-serine transport via diffusion (extracellular to periplasm)
   O-Phospho-L-serine [extracellular space] ⇌ O-Phospho-L-serine [periplasm]
   Genes: phoE [ECD_00238] or ompF [ECD_00933] or ompN [ECD_01348] or ompC [ECD_02142]

213. Putrescine transport via diffusion (extracellular to periplasm)
   Putrescine [extracellular space] ⇌ Putrescine [periplasm]
   Genes: phoE [ECD_00238] or ompF [ECD_00933] or ompN [ECD_01348] or ompC [ECD_02142]

214. Pyridoxamine transport via diffusion (extracellular)
   Pyridoxamine [extracellular space] ⇌ Pyridoxamine [periplasm]
   Genes: ompC [ECD_02142] or ompF [ECD_00933] or ompN [ECD_01348] or phoE [ECD_00238]

215. Pyridoxine transport via diffusion (extracellular)
   Pyridoxine [extracellular space] ⇌ Pyridoxine [periplasm]
   Genes: ompC [ECD_02142] or ompF [ECD_00933] or ompN [ECD_01348] or phoE [ECD_00238]

216. Pyridoxal transport via diffusion (extracellular)
   Pyridoxal [extracellular space] ⇌ Pyridoxal [periplasm]
   Genes: ompC [ECD_02142] or ompF [ECD_00933] or ompN [ECD_01348] or phoE [ECD_00238]

217. Pyruvate transport via diffusion (extracellular to periplasm)
   Pyruvate [extracellular space] ⇌ Pyruvate [periplasm]
   Genes: phoE [ECD_00238] or ompF [ECD_00933] or ompN [ECD_01348] or ompC [ECD_02142]

218. Quinate transport via diffusion (extracellular to periplasm)
   Quinate [extracellular space] ⇌ Quinate [periplasm]
   Genes: ompC [ECD_02142] or ompN [ECD_01348] or phoE [ECD_00238] or ompF [ECD_00933]

219. Ribose 5-phosphate transport via diffusion (extracellular to periplasm)
   Alpha-D-Ribose 5-phosphate [extracellular space] ⇌ Alpha-D-Ribose 5-phosphate [periplasm]
   Genes: phoE [ECD_00238] or ompF [ECD_00933] or ompN [ECD_01348] or ompC [ECD_02142]

220. D-sorbitol transport via diffusion (extracellular to periplasm)
   D-Sorbitol [extracellular space] ⇌ D-Sorbitol [periplasm]
   Genes: phoE [ECD_00238] or ompF [ECD_00933] or ompN [ECD_01348] or ompC [ECD_02142]

221. S-methyl-L-methionine transport via diffusion (extracellular to periplasm)
   S-Methyl-L-methionine [extracellular space] ⇌ S-Methyl-L-methionine [periplasm]
   Genes: phoE [ECD_00238] or ompF [ECD_00933] or ompN [ECD_01348] or ompC [ECD_02142]

222. Ribose transport via diffusion (extracellular to periplasm)
   D-Ribose [extracellular space] ⇌ D-Ribose [periplasm]
   Genes: phoE [ECD_00238] or ompF [ECD_00933] or ompN [ECD_01348] or ompC [ECD_02142]

223. Selenate transport via diffusion (extracellular to periplasm)
   Selenate [extracellular space] ⇌ Selenate [periplasm]
   Genes: ompN [ECD_01348] or ompF [ECD_00933] or ompC [ECD_02142] or phoE [ECD_00238]

224. L-rhamnose transport via diffusion (extracellular to periplasm)
   L-Rhamnose [extracellular space] ⇌ L-Rhamnose [periplasm]
   Genes: ompC [ECD_02142] or phoE [ECD_00238] or ompF [ECD_00933] or ompN [ECD_01348]

225. Sucrose transport transport via diffusion (extracellular to periplasm)
   Sucrose [extracellular space] ⇌ Sucrose [periplasm]
   Genes: phoE [ECD_00238] or ompF [ECD_00933] or ompN [ECD_01348] or ompC [ECD_02142]

226. L-serine transport via diffusion (extracellular to periplasm)
   L-Serine [extracellular space] ⇌ L-Serine [periplasm]
   Genes: phoE [ECD_00238] or ompF [ECD_00933] or ompN [ECD_01348] or ompC [ECD_02142]

227. Sulfoaceate transport via diffusion (extracellular to periplasm)
   Sulfoacetate [extracellular space] ⇌ Sulfoacetate [periplasm]
   Genes: ompN [ECD_01348] or ompC [ECD_02142] or phoE [ECD_00238] or ompF [ECD_00933]

228. D-tartrate transport via diffusion (extracellular to periplasm)
   D-tartrate [extracellular space] ⇌ D-tartrate [periplasm]
   Genes: ompN [ECD_01348] or ompC [ECD_02142] or phoE [ECD_00238] or ompF [ECD_00933]

229. Tartrate transport via diffusion (extracellular to periplasm)
   L-tartrate [extracellular space] ⇌ L-tartrate [periplasm]
   Genes: phoE [ECD_00238] or ompF [ECD_00933] or ompN [ECD_01348] or ompC [ECD_02142]

230. Shikimate transport via diffusion (extracellular to periplasm)
   Shikimate [extracellular space] ⇌ Shikimate [periplasm]
   Genes: phoE [ECD_00238] or ompF [ECD_00933] or ompN [ECD_01348] or ompC [ECD_02142]

231. Selenite transport via diffusion (extracellular to periplasm)
   Selenite [extracellular space] ⇌ Selenite [periplasm]
   Genes: ompN [ECD_01348] or ompF [ECD_00933] or ompC [ECD_02142] or phoE [ECD_00238]

232. SO2 transport via diffusion (extracellular to periplasm)
   Sulfur dioxide [extracellular space] ⇌ Sulfur dioxide [periplasm]
   Genes: phoE [ECD_00238] or ompF [ECD_00933] or ompN [ECD_01348] or ompC [ECD_02142]

233. Taurine transport via diffusion (extracellular to periplasm)
   Taurine [extracellular space] ⇌ Taurine [periplasm]
   Genes: phoE [ECD_00238] or ompF [ECD_00933] or ompN [ECD_01348] or ompC [ECD_02142]

234. Thiocyanate transport via diffusion (extracellular to periplasm)
   Thiocyanate [extracellular space] ⇌ Thiocyanate [periplasm]
   Genes: phoE [ECD_00238] or ompF [ECD_00933] or ompN [ECD_01348] or ompC [ECD_02142]

235. Sulfite transport via diffusion (extracellular to periplasm)
   Sulfite [extracellular space] ⇌ Sulfite [periplasm]
   Genes: phoE [ECD_00238] or ompF [ECD_00933] or ompN [ECD_01348] or ompC [ECD_02142]

236. Sulfate transport via diffusion (extracellular to periplasm)
   Sulfate [extracellular space] ⇌ Sulfate [periplasm]
   Genes: phoE [ECD_00238] or ompF [ECD_00933] or ompN [ECD_01348] or ompC [ECD_02142]

237. Spermidine transport via diffusion (extracellular to periplasm)
   Spermidine [extracellular space] ⇌ Spermidine [periplasm]
   Genes: phoE [ECD_00238] or ompF [ECD_00933] or ompN [ECD_01348] or ompC [ECD_02142]

238. Thymidine transport via diffusion (extracellular to periplasm)
   Thymidine [extracellular space] ⇌ Thymidine [periplasm]
   Genes: phoE [ECD_00238] or ompF [ECD_00933] or ompN [ECD_01348] or ompC [ECD_02142]

239. Mannitol transport via diffusion (extracellular to periplasm)
   D-Mannitol [extracellular space] ⇌ D-Mannitol [periplasm]
   Genes: phoE [ECD_00238] or ompF [ECD_00933] or ompN [ECD_01348] or ompC [ECD_02142]

240. Thiamine transport via diffusion (extracellular to periplasm)
   Thiamin [extracellular space] ⇌ Thiamin [periplasm]
   Genes: phoE [ECD_00238] or ompF [ECD_00933] or ompN [ECD_01348] or ompC [ECD_02142]

241. Phospho-L-threonine transport via diffusion (extracellular to periplasm)
   L-Threonine O-3-phosphate [extracellular space] ⇌ L-Threonine O-3-phosphate [periplasm]
   Genes: phoE [ECD_00238] or ompF [ECD_00933] or ompN [ECD_01348] or ompC [ECD_02142]

242. Succinate transport via diffusion (extracellular to periplasm)
   Succinate [extracellular space] ⇌ Succinate [periplasm]
   Genes: phoE [ECD_00238] or ompF [ECD_00933] or ompN [ECD_01348] or ompC [ECD_02142]

243. L-threonine transport via diffusion (extracellular to periplasm)
   L-Threonine [extracellular space] ⇌ L-Threonine [periplasm]
   Genes: phoE [ECD_00238] or ompF [ECD_00933] or ompN [ECD_01348] or ompC [ECD_02142]

244. Thymine transport via diffusion (extracellular to periplasm)
   Thymine [extracellular space] ⇌ Thymine [periplasm]
   Genes: ompF [ECD_00933] or ompN [ECD_01348] or ompC [ECD_02142] or phoE [ECD_00238]

245. UDP-N-acetyl-D-glucosamine transport via diffusion (extracellular to periplasm)
   UDP-N-acetyl-D-glucosamine [extracellular space] ⇌ UDP-N-acetyl-D-glucosamine [periplasm]
   Genes: phoE [ECD_00238] or ompF [ECD_00933] or ompN [ECD_01348] or ompC [ECD_02142]

246. Trimethylamine N-oxide transport via diffusion (extracellular to periplasm)
   Trimethylamine N-oxide [extracellular space] ⇌ Trimethylamine N-oxide [periplasm]
   Genes: phoE [ECD_00238] or ompF [ECD_00933] or ompN [ECD_01348] or ompC [ECD_02142]

247. Trimethylamine transport via diffusion (extracellular to periplasm)
   Trimethylamine [extracellular space] ⇌ Trimethylamine [periplasm]
   Genes: phoE [ECD_00238] or ompF [ECD_00933] or ompN [ECD_01348] or ompC [ECD_02142]

248. Manganese (Mn+2) transport via diffusion (extracellular to periplasm)
   Manganese [extracellular space] ⇌ Manganese [periplasm]
   Genes: phoE [ECD_00238] or ompF [ECD_00933] or ompN [ECD_01348] or ompC [ECD_02142]

249. UDP-N-acetyl-D-galactosamine transport via diffusion (extracellular to periplasm)
   UDP-N-acetyl-D-galactosamine [extracellular space] ⇌ UDP-N-acetyl-D-galactosamine [periplasm]
   Genes: phoE [ECD_00238] or ompF [ECD_00933] or ompN [ECD_01348] or ompC [ECD_02142]

250. UDPgalactose transport via diffusion (extracellular to periplasm)
   UDPgalactose [extracellular space] ⇌ UDPgalactose [periplasm]
   Genes: phoE [ECD_00238] or ompF [ECD_00933] or ompN [ECD_01348] or ompC [ECD_02142]

251. Trehalose transport via diffusion (extracellular to periplasm)
   Trehalose [extracellular space] ⇌ Trehalose [periplasm]
   Genes: phoE [ECD_00238] or ompF [ECD_00933] or ompN [ECD_01348] or ompC [ECD_02142]

252. UDP-D-glucuronate transport via diffusion (extracellular to periplasm)
   UDP-D-glucuronate [extracellular space] ⇌ UDP-D-glucuronate [periplasm]
   Genes: phoE [ECD_00238] or ompF [ECD_00933] or ompN [ECD_01348] or ompC [ECD_02142]

253. UDPglucose transport via diffusion (extracellular to periplasm)
   UDPglucose [extracellular space] ⇌ UDPglucose [periplasm]
   Genes: phoE [ECD_00238] or ompF [ECD_00933] or ompN [ECD_01348] or ompC [ECD_02142]

254. L-tryptophan transport via diffusion (extracellular to periplasm)
   L-Tryptophan [extracellular space] ⇌ L-Tryptophan [periplasm]
   Genes: phoE [ECD_00238] or ompF [ECD_00933] or ompN [ECD_01348] or ompC [ECD_02142]

255. Thiosulfate transport via diffusion (extracellular to periplasm)
   Thiosulfate [extracellular space] ⇌ Thiosulfate [periplasm]
   Genes: phoE [ECD_00238] or ompF [ECD_00933] or ompN [ECD_01348] or ompC [ECD_02142]

256. Tetracycline transport via diffusion (extracellular to periplasm)
   Tetracycline [extracellular space] ⇌ Tetracycline [periplasm]
   Genes: ompN [ECD_01348] or ompC [ECD_02142] or ompF [ECD_00933] or phoE [ECD_00238]

257. Tungstate transport via diffusion (extracellular to periplasm)
   Tungstate [extracellular space] ⇌ Tungstate [periplasm]
   Genes: ompC [ECD_02142] or ompN [ECD_01348] or phoE [ECD_00238] or ompF [ECD_00933]

258. Tyramine transport via diffusion (extracellular to periplasm)
   Tyramine [extracellular space] ⇌ Tyramine [periplasm]
   Genes: phoE [ECD_00238] or ompF [ECD_00933] or ompN [ECD_01348] or ompC [ECD_02142]

259. UMP transport via diffusion (extracellular to periplasm)
   UMP [extracellular space] ⇌ UMP [periplasm]
   Genes: ompF [ECD_00933] or ompN [ECD_01348] or ompC [ECD_02142] or phoE [ECD_00238]

260. Phopho-L-tyrosine transport via diffusion (extracellular to periplasm)
   Phosphotyrosine [extracellular space] ⇌ Phosphotyrosine [periplasm]
   Genes: ompC [ECD_02142] or phoE [ECD_00238] or ompF [ECD_00933] or ompN [ECD_01348]

261. Uracil transport via diffusion (extracellular to periplasm)
   Uracil [extracellular space] ⇌ Uracil [periplasm]
   Genes: phoE [ECD_00238] or ompF [ECD_00933] or ompN [ECD_01348] or ompC [ECD_02142]

262. Urea transport via diffusion (extracellular to periplasm)
   Urea [extracellular space] ⇌ Urea [periplasm]
   Genes: phoE [ECD_00238] or ompF [ECD_00933] or ompN [ECD_01348] or ompC [ECD_02142]

263. L-tyrosine transport via diffusion (extracellular to periplasm)
   L-Tyrosine [extracellular space] ⇌ L-Tyrosine [periplasm]
   Genes: phoE [ECD_00238] or ompF [ECD_00933] or ompN [ECD_01348] or ompC [ECD_02142]

264. L-valine transport via diffusion (extracellular to periplasm)
   L-Valine [extracellular space] ⇌ L-Valine [periplasm]
   Genes: phoE [ECD_00238] or ompF [ECD_00933] or ompN [ECD_01348] or ompC [ECD_02142]

265. Xanthine transport via diffusion (extracellular to periplasm)
   Xanthine [extracellular space] ⇌ Xanthine [periplasm]
   Genes: phoE [ECD_00238] or ompF [ECD_00933] or ompN [ECD_01348] or ompC [ECD_02142]

266. XMP transport via diffusion (extracellular to periplasm)
   Xanthosine 5'-phosphate [extracellular space] ⇌ Xanthosine 5'-phosphate [periplasm]
   Genes: phoE [ECD_00238] or ompF [ECD_00933] or ompN [ECD_01348] or ompC [ECD_02142]

267. Xanthosine transport via diffusion (extracellular to periplasm)
   Xanthosine [extracellular space] ⇌ Xanthosine [periplasm]
   Genes: phoE [ECD_00238] or ompF [ECD_00933] or ompN [ECD_01348] or ompC [ECD_02142]

268. L-xylulose transport via diffusion (extracellular to periplasm)
   L-Xylulose [extracellular space] ⇌ L-Xylulose [periplasm]
   Genes: phoE [ECD_00238] or ompF [ECD_00933] or ompN [ECD_01348] or ompC [ECD_02142]

269. D-xylose transport via diffusion (extracellular to periplasm)
   D-Xylose [extracellular space] ⇌ D-Xylose [periplasm]
   Genes: phoE [ECD_00238] or ompF [ECD_00933] or ompN [ECD_01348] or ompC [ECD_02142]

270. Zinc (Zn+2) transport via diffusion (extracellular to periplasm)
   Zinc [extracellular space] ⇌ Zinc [periplasm]
   Genes: phoE [ECD_00238] or ompF [ECD_00933] or ompN [ECD_01348] or ompC [ECD_02142]

271. D-arabinose transport via diffusion (extracellular to periplasm)
   D Arabinose [extracellular space] ⇌ D Arabinose [periplasm]
   Genes: phoE [ECD_00238] or ompF [ECD_00933] or ompN [ECD_01348] or ompC [ECD_02142]